Relations of Homo sapiens adenine in INOH, through Pathway Commons
These relations were computed from reaction records, so a cited paper may support only one of the underlying steps. Where INOH names a whole class, such as kinases, every member is listed, tested or not.

adenine is produced from Diphosphate; Orthophosphate.